Organism: Xanthobacter versatilis

Sub-pathway: L-histidine from 5-phospho-alpha-D-ribose 1-diphosphate
Step 4 of 9: 1-(5-phosphoribosyl)-5-[(5-phosphoribosylamino)methylideneamino] imidazole-4-carboxamide isomerase, gene hisA (Xaut_2290), UniProt A7IHP0, EC 5.3.1.16
  1-(5-phospho-beta-D-ribosyl)-5-[(5-phospho-beta-D-ribosylamino)methylideneamino]imidazole-4-carboxamide = 5-[(5-phospho-1-deoxy-D-ribulos-1-ylimino)methylamino]-1-(5-phospho-beta-D-ribosyl)imidazole-4-carboxamide [RHEA:15469]
  Location: Cytoplasm
  Evidence for the pathway: by sequence model
Step 5 of 9: Imidazole glycerol phosphate synthase subunit HisF, gene hisF (Xaut_2289), UniProt A7IHN9, EC 4.3.2.10
  5-[(5-phospho-1-deoxy-D-ribulos-1-ylimino)methylamino]-1-(5-phospho-beta-D-ribosyl)imidazole-4-carboxamide + L-glutamine = D-erythro-1-(imidazol-4-yl)glycerol 3-phosphate + 5-amino-1-(5-phospho-beta-D-ribosyl)imidazole-4-carboxamide + L-glutamate + H(+) [RHEA:24793]
  Location: Cytoplasm
  Evidence for the pathway: by sequence model
Step 6 of 9: Imidazoleglycerol-phosphate dehydratase, gene hisB (Xaut_2293), UniProt A7IHP3, EC 4.2.1.19
  D-erythro-1-(imidazol-4-yl)glycerol 3-phosphate = 3-(imidazol-4-yl)-2-oxopropyl phosphate + H2O [RHEA:11040]
  Location: Cytoplasm
  Evidence for the pathway: by sequence model
Step 7 of 9: Histidinol-phosphate aminotransferase, gene hisC (Xaut_0394), UniProt A7ICA9, EC 2.6.1.9
  L-histidinol phosphate + 2-oxoglutarate = 3-(imidazol-4-yl)-2-oxopropyl phosphate + L-glutamate [RHEA:23744]
  Cofactors: pyridoxal 5'-phosphate
  Evidence for the pathway: by sequence model

Pathway: L-histidine biosynthesis (amino-acid biosynthesis) in Xanthobacter versatilis.
